(+)-trans-Carveol (cpd08263) in ModelSEED biochemistry

formula C10H16O, charge 0, mass 152.0; SMILES C=C(C)[C@H]1CC=C(C)[C@H](O)C1; InChIKey BAVONGHXFVOKBV-VHSXEESVSA-N

Synonyms: (1R,5S)-carveol; (1R,5S)-2-methyl-5-(prop-1-en-2-yl)cyclohex-2-en-1-ol; (4S,6R)-trans-carveol; (4S,6R)-trans-Carveol

KEGG C11409; MetaCyc CPD-260; ChEBI 15388

Formed in:
- NADPH + O2 + H+ + (+)-Limonene => H2O + NADP + (+)-trans-Carveol (rxn04135, EC 1.14.13.80, 1.14.14.53)
- (1R,2S,4R)-Neo-dihydrocarveol => 2 H+ + (+)-trans-Carveol (rxn25535)
- NADPH + O2 + H+ + Limonene => H2O + NADP + (+)-trans-Carveol (rxn27448, EC 1.14.13.48)
- NADPH + (R)-(+)-Citronellal => NADP + 3 H+ + (+)-trans-Carveol (rxn35945, EC 1.1.1.71)
- NADH + (R)-(+)-Citronellal => NAD + 3 H+ + (+)-trans-Carveol (rxn35946, EC 1.1.1.71)
- NADPH + (S)-(-)-Citronellal => NADP + 3 H+ + (+)-trans-Carveol (rxn36030, EC 1.1.1.71)
- NADH + (S)-(-)-Citronellal => NAD + 3 H+ + (+)-trans-Carveol (rxn36031, EC 1.1.1.71)
- NADPH + Decanal => NADP + 5 H+ + (+)-trans-Carveol (rxn36032, EC 1.1.1.71)
- NADH + Decanal => NAD + 5 H+ + (+)-trans-Carveol (rxn36033, EC 1.1.1.71)
- NADPH + Geranial => NADP + H+ + (+)-trans-Carveol (rxn36034, EC 1.1.1.71)
- NADH + Geranial => NAD + H+ + (+)-trans-Carveol (rxn36035, EC 1.1.1.71)
- (1R,2S,4R)-Neo-dihydrocarveol + Acceptor <=> (+)-trans-Carveol + Donor-H2 (rxn44556)
- O2 + (+)-Limonene + reduced [NADPH--hemoprotein reductase] <=> H2O + H+ + (+)-trans-Carveol + oxidized [NADPH--hemoprotein reductase] (rxn49242)
- O2 + (+)-Limonene + Reduced flavin <=> H2O + H+ + (+)-trans-Carveol + Flavin (rxn60381)
Consumed in:
- NAD + (+)-trans-Carveol <=> NADH + H+ + Carvol (rxn04134, EC 1.1.1.275)
- 2,6-dichloroindophenol + (+)-trans-Carveol => Reduced 2,6-Dichlorophenolindophenol + (+)-(S)-Carvone (rxn25946)
- NADP + H+ + (+)-trans-Carveol <=> NADPH + 4-isopropylcyclohexenecarbaldehyde (rxn35880, EC 1.1.1.71)
- NAD + H+ + (+)-trans-Carveol <=> NADH + 4-isopropylcyclohexenecarbaldehyde (rxn35881, EC 1.1.1.71)
- NAD + (+)-trans-Carveol <=> NADH + H+ + (+)-(S)-Carvone (rxn39608, EC 1.1.1.275)
- (+)-trans-Carveol + a mycofactocinone <=> (+)-(S)-Carvone + a mycofactocinol (rxn57306)